MNXR155374: Spontaneous conversion of glucuronide to cerivastatin-M22 in hepatocytes

Reaction: S-adenosyl-L-homocysteine + D-glucuronate + 2 H(+) + Cerivastatin-M22 = S-adenosyl-L-methionine + Cerivastatin-M1-glucuronide
Mass and charge balanced.

The same reaction in each source database:
- BiGG CRVSM22hc (Spontaneous conversion of glucuronide to cerivastatin-M22 in hepatocytes): H+ + S-Adenosyl-L-homocysteine + D-Glucuronate + Cerivastatin-M22 = S-Adenosyl-L-methionine + Cerivastatin-M1-glucuronide
